An enzyme

## Reaction
  RNA + H2O = an [RNA fragment]-3'-nucleoside-3'-phosphate + a 5'-hydroxy-ribonucleotide-3'-[RNA fragment] (overall reaction)
  (1a) RNA = an [RNA fragment]-3'-nucleoside-2',3'-cyclophosphate + a 5'-hydroxy-ribonucleotide-3'-[RNA fragment]
  (1b) an [RNA fragment]-3'-nucleoside-2',3'-cyclophosphate + H2O = an [RNA fragment]-3'-nucleoside-3'-phosphate

## Substrates
  RNA; H2O; [RNA fragment]-3'-nucleoside-2',3'-cyclophosphate

## Products
  [RNA fragment]-3'-nucleoside-3'-phosphate; 5'-hydroxy-ribonucleotide-3'-[RNA fragment]; [RNA fragment]-3'-nucleoside-2',3'-cyclophosphate

The enzyme described above: ribonuclease T2
EC 4.6.1.19
Class: Lyases > Phosphorus-oxygen lyases > Phosphorus-oxygen lyases (only sub-subclass identified to date)
Systematic name: [RNA] 5'-hydroxy-ribonucleotide-3'-[RNA fragment]-lyase (cyclicizing; [RNA fragment]-3'- nucleoside-2',3'-cyclophosphate-forming and hydrolysing)
Also called: ribonuclease II; base-non-specific ribonuclease; nonbase-specific RNase; RNase (non-base specific); non-base specific ribonuclease; nonspecific RNase; RNase Ms; RNase M; RNase II; Escherichia coli ribonuclease II; ribonucleate nucleotido-2'-transferase (cyclizing); acid ribonuclease; RNAase CL; Escherichia coli ribonuclease I' ribonuclease PP2; ribonuclease N2; ribonuclease M; acid RNase; ribonnuclease (non-base specific); ribonuclease (non-base specific); RNase T2; ribonuclease PP3; ribonucleate 3'-oligonucleotide hydrolase; ribonuclease U4

## Comment
  A widely distributed family of related enzymes found in protozoans, plants, bacteria, animals and viruses that cleave ssRNA 3'-phosphate group with little base specificity. The enzyme catalyses a two-stage endonucleolytic cleavage. The first reaction produces 5'-hydroxy-phosphooligonucletides and 3'-phosphooligonucleotides ending with a 2',3'-cyclic phosphodiester, which are released from the enzyme. The enzyme then hydrolyses the cyclic products in a second reaction that takes place only when all the susceptible 3',5'-phosphodiester bonds have been cyclised. The second reaction is a reversal of the first reaction using the hydroxyl group of water instead of the 5'-hydroxyl group of ribose. The overall process is that of a phosphorus-oxygen lyase followed by hydrolysis to form the 3'-nucleotides.

## Orthologs
  ribonuclease T2 (RNASET2, K01166): human RNASET2; budding yeast RNY1; Arabidopsis AT1G14210, AT1G14220, RNS3, RNS1, RNS2

## History
  EC 4.6.1.19 created 1972 as EC 3.1.4.23, transferred 1978 to EC 3.1.27.1, modified 1981, transferred 2018 to EC 4.6.1.19

## References
  Garcia-Segura JM et al. Purification, molecular and enzymic characterization of an acid RNase from the insect Ceratitis capitata. Eur J Biochem 158:367-72 (1986) PMID:3732273
  Heppel LA. Pig liver nuclei ribonuclease. In: Cantoni GL, Davies DR (eds). Procedures in Nucleic Acid Research. New York: Procedures in Nucleic Acid Research; 1966. p. 31-36.
  REDDI KK and MAUSER LJ. STUDIES ON THE FORMATION OF TOBACCO MOSAIC VIRUS RIBONUCLEIC ACID. VI. MODE OF DEGRADATION OF HOST RIBONUCLEIC ACID TO RIBONUCLEOSIDES AND THEIR CONVERSION TO RIBONUCLEOSIDE 5'-PHOSPHATES. Proc Natl Acad Sci U S A 53:607-13 (1965) PMID:14338240
  Uchida T and Egami F. The specificity of ribonuclease T2. J Biochem (Tokyo) 61:44-53 (1967) PMID:6048969
  Irie M and Ohgi K. Ribonuclease T2. Methods Enzymol 341:42-55 (2001) PMID:11582795
  Luhtala N and Parker R. T2 Family ribonucleases: ancient enzymes with diverse roles. Trends Biochem Sci 35:253-9 (2010) PMID:20189811
